TTC39A-AS1 (Homo sapiens): relations recorded in Comparative Toxicogenomics Database

TTC39A-AS1 is affected by O-methyleugenol [PMID 32234424].